epigallocatechin gallate (part 11 of 12)
Homo sapiens, Comparative Toxicogenomics Database, MeSH C045651

- [potassium chromate(VI) co-treated with epigallocatechin gallate] results in decreased expression of WARS2 mRNA (PMID 22079256)
- [potassium chromate(VI) co-treated with epigallocatechin gallate] results in increased expression of WASF2 mRNA (PMID 22079256)
- [potassium chromate(VI) co-treated with epigallocatechin gallate] results in decreased expression of WASHC4 mRNA (PMID 22079256)
- [potassium chromate(VI) co-treated with epigallocatechin gallate] results in decreased expression of WASHC5 mRNA (PMID 22079256)
- [potassium chromate(VI) co-treated with epigallocatechin gallate] results in decreased expression of WBP4 mRNA (PMID 22079256)
- [potassium chromate(VI) co-treated with epigallocatechin gallate] results in decreased expression of WDFY2 mRNA (PMID 22079256)
- [potassium chromate(VI) co-treated with epigallocatechin gallate] results in decreased expression of WDFY3 mRNA (PMID 22079256)
- [potassium chromate(VI) co-treated with epigallocatechin gallate] results in decreased expression of WDHD1 mRNA (PMID 22079256)
- [potassium chromate(VI) co-treated with epigallocatechin gallate] results in decreased expression of WDR12 mRNA (PMID 22079256)
- [potassium chromate(VI) co-treated with epigallocatechin gallate] results in decreased expression of WDR19 mRNA (PMID 22079256)
- [potassium chromate(VI) co-treated with epigallocatechin gallate] results in decreased expression of WDR25 mRNA (PMID 22079256)
- [potassium chromate(VI) co-treated with epigallocatechin gallate] results in decreased expression of WDR4 mRNA (PMID 22079256)
- [potassium chromate(VI) co-treated with epigallocatechin gallate] results in decreased expression of WDR44 mRNA (PMID 22079256)
- [potassium chromate(VI) co-treated with epigallocatechin gallate] results in decreased expression of WDR7 mRNA (PMID 22079256)
- [potassium chromate(VI) co-treated with epigallocatechin gallate] results in decreased expression of WDR70 mRNA (PMID 22079256)
- [potassium chromate(VI) co-treated with epigallocatechin gallate] results in decreased expression of WNT5A mRNA (PMID 22079256)
- [potassium chromate(VI) co-treated with epigallocatechin gallate] results in decreased expression of WWP1 mRNA (PMID 22079256)
- [potassium chromate(VI) co-treated with epigallocatechin gallate] results in decreased expression of XPO1 mRNA (PMID 22079256)
- [potassium chromate(VI) co-treated with epigallocatechin gallate] results in decreased expression of XPO6 mRNA (PMID 22079256)
- [potassium chromate(VI) co-treated with epigallocatechin gallate] results in decreased expression of XPR1 mRNA (PMID 22079256)
- epigallocatechin gallate inhibits the reaction [potassium chromate(VI) results in decreased expression of XRCC4 mRNA] (PMID 22079256)
- [potassium chromate(VI) co-treated with epigallocatechin gallate] results in decreased expression of XRCC4 mRNA (PMID 22079256)
- [potassium chromate(VI) co-treated with epigallocatechin gallate] results in decreased expression of XYLB mRNA (PMID 22079256)
- [potassium chromate(VI) co-treated with epigallocatechin gallate] results in decreased expression of XYLT2 mRNA (PMID 22079256)
- [potassium chromate(VI) co-treated with epigallocatechin gallate] results in decreased expression of YAE1 mRNA (PMID 22079256)
- [potassium chromate(VI) co-treated with epigallocatechin gallate] results in increased expression of YARS1 mRNA (PMID 22079256)
- [potassium chromate(VI) co-treated with epigallocatechin gallate] results in increased expression of YBX1P2 mRNA (PMID 22079256)
- [potassium chromate(VI) co-treated with epigallocatechin gallate] results in decreased expression of YEATS4 mRNA (PMID 22079256)
- [potassium chromate(VI) co-treated with epigallocatechin gallate] results in decreased expression of YIPF4 mRNA (PMID 22079256)
- [potassium chromate(VI) co-treated with epigallocatechin gallate] results in increased expression of YRDC mRNA (PMID 22079256)
- [potassium chromate(VI) co-treated with epigallocatechin gallate] results in increased expression of YTHDC1 mRNA (PMID 22079256)
- [potassium chromate(VI) co-treated with epigallocatechin gallate] results in decreased expression of YTHDC2 mRNA (PMID 22079256)
- [potassium chromate(VI) co-treated with epigallocatechin gallate] results in increased expression of YTHDF1 mRNA (PMID 22079256)
- [potassium chromate(VI) co-treated with epigallocatechin gallate] results in increased expression of YWHAG mRNA (PMID 22079256)
- [potassium chromate(VI) co-treated with epigallocatechin gallate] results in decreased expression of ZBED10P mRNA (PMID 22079256)
- [potassium chromate(VI) co-treated with epigallocatechin gallate] results in decreased expression of ZBTB38 mRNA (PMID 22079256)
- [potassium chromate(VI) co-treated with epigallocatechin gallate] results in decreased expression of ZC2HC1A mRNA (PMID 22079256)
- [potassium chromate(VI) co-treated with epigallocatechin gallate] results in increased expression of ZCCHC3 mRNA (PMID 22079256)
- [potassium chromate(VI) co-treated with epigallocatechin gallate] results in decreased expression of ZCCHC9 mRNA (PMID 22079256)
- [potassium chromate(VI) co-treated with epigallocatechin gallate] results in decreased expression of ZDHHC13 mRNA (PMID 22079256)
- [potassium chromate(VI) co-treated with epigallocatechin gallate] results in decreased expression of ZDHHC16 mRNA (PMID 22079256)
- [potassium chromate(VI) co-treated with epigallocatechin gallate] results in increased expression of ZFAND2A mRNA (PMID 22079256)
- [potassium chromate(VI) co-treated with epigallocatechin gallate] results in decreased expression of ZFAND6 mRNA (PMID 22079256)
- [potassium chromate(VI) co-treated with epigallocatechin gallate] results in increased expression of ZFAS1 mRNA (PMID 22079256)
- [potassium chromate(VI) co-treated with epigallocatechin gallate] results in decreased expression of ZFAT mRNA (PMID 22079256)
- [potassium chromate(VI) co-treated with epigallocatechin gallate] results in increased expression of ZFP36L2 mRNA (PMID 22079256)
- [potassium chromate(VI) co-treated with epigallocatechin gallate] results in decreased expression of ZFYVE16 mRNA (PMID 22079256)
- [potassium chromate(VI) co-treated with epigallocatechin gallate] results in decreased expression of ZFYVE19 mRNA (PMID 22079256)
- [potassium chromate(VI) co-treated with epigallocatechin gallate] results in decreased expression of ZHX3 mRNA (PMID 22079256)
- [potassium chromate(VI) co-treated with epigallocatechin gallate] results in increased expression of ZKSCAN1 mRNA (PMID 22079256)
- [potassium chromate(VI) co-treated with epigallocatechin gallate] results in decreased expression of ZMIZ1 mRNA (PMID 22079256)
- [potassium chromate(VI) co-treated with epigallocatechin gallate] results in decreased expression of ZMYM2 mRNA (PMID 22079256)
- [potassium chromate(VI) co-treated with epigallocatechin gallate] results in decreased expression of ZMYM4 mRNA (PMID 22079256)
- [potassium chromate(VI) co-treated with epigallocatechin gallate] results in decreased expression of ZMYND8 mRNA (PMID 22079256)
- [potassium chromate(VI) co-treated with epigallocatechin gallate] results in increased expression of ZNF12 mRNA (PMID 22079256)
- [potassium chromate(VI) co-treated with epigallocatechin gallate] results in increased expression of ZNF14 mRNA (PMID 22079256)
- [potassium chromate(VI) co-treated with epigallocatechin gallate] results in increased expression of ZNF160 mRNA (PMID 22079256)
- [potassium chromate(VI) co-treated with epigallocatechin gallate] results in decreased expression of ZNF217 mRNA (PMID 22079256)
- [potassium chromate(VI) co-treated with epigallocatechin gallate] results in decreased expression of ZNF252P mRNA (PMID 22079256)
- [potassium chromate(VI) co-treated with epigallocatechin gallate] results in decreased expression of ZNF280C mRNA (PMID 22079256)
- [potassium chromate(VI) co-treated with epigallocatechin gallate] results in decreased expression of ZNF280D mRNA (PMID 22079256)
- [potassium chromate(VI) co-treated with epigallocatechin gallate] results in decreased expression of ZNF287 mRNA (PMID 22079256)
- [potassium chromate(VI) co-treated with epigallocatechin gallate] results in increased expression of ZNF296 mRNA (PMID 22079256)
- [potassium chromate(VI) co-treated with epigallocatechin gallate] results in decreased expression of ZNF302 mRNA (PMID 22079256)
- [potassium chromate(VI) co-treated with epigallocatechin gallate] results in decreased expression of ZNF32 mRNA (PMID 22079256)
- [potassium chromate(VI) co-treated with epigallocatechin gallate] results in decreased expression of ZNF354A mRNA (PMID 22079256)
- [potassium chromate(VI) co-treated with epigallocatechin gallate] results in increased expression of ZNF367 mRNA (PMID 22079256)
- [potassium chromate(VI) co-treated with epigallocatechin gallate] results in increased expression of ZNF37A mRNA (PMID 22079256)
- [potassium chromate(VI) co-treated with epigallocatechin gallate] results in decreased expression of ZNF382 mRNA (PMID 22079256)
- [potassium chromate(VI) co-treated with epigallocatechin gallate] results in increased expression of ZNF408 mRNA (PMID 22079256)
- [potassium chromate(VI) co-treated with epigallocatechin gallate] results in decreased expression of ZNF429 mRNA (PMID 22079256)
- [potassium chromate(VI) co-treated with epigallocatechin gallate] results in decreased expression of ZNF438 mRNA (PMID 22079256)
- [potassium chromate(VI) co-treated with epigallocatechin gallate] results in increased expression of ZNF442 mRNA (PMID 22079256)
- [potassium chromate(VI) co-treated with epigallocatechin gallate] results in increased expression of ZNF473 mRNA (PMID 22079256)
- [potassium chromate(VI) co-treated with epigallocatechin gallate] results in decreased expression of ZNF485 mRNA (PMID 22079256)
- [potassium chromate(VI) co-treated with epigallocatechin gallate] results in decreased expression of ZNF512B mRNA (PMID 22079256)
- [potassium chromate(VI) co-treated with epigallocatechin gallate] results in decreased expression of ZNF518A mRNA (PMID 22079256)
- [potassium chromate(VI) co-treated with epigallocatechin gallate] results in increased expression of ZNF551 mRNA (PMID 22079256)
- [potassium chromate(VI) co-treated with epigallocatechin gallate] results in increased expression of ZNF57 mRNA (PMID 22079256)
- [potassium chromate(VI) co-treated with epigallocatechin gallate] results in increased expression of ZNF574 mRNA (PMID 22079256)
- [potassium chromate(VI) co-treated with epigallocatechin gallate] results in decreased expression of ZNF583 mRNA (PMID 22079256)
- [potassium chromate(VI) co-treated with epigallocatechin gallate] results in decreased expression of ZNF609 mRNA (PMID 22079256)
- [potassium chromate(VI) co-treated with epigallocatechin gallate] results in increased expression of ZNF622 mRNA (PMID 22079256)
- [potassium chromate(VI) co-treated with epigallocatechin gallate] results in decreased expression of ZNF623 mRNA (PMID 22079256)
- [potassium chromate(VI) co-treated with epigallocatechin gallate] results in decreased expression of ZNF624 mRNA (PMID 22079256)
- [potassium chromate(VI) co-treated with epigallocatechin gallate] results in decreased expression of ZNF641 mRNA (PMID 22079256)
- [potassium chromate(VI) co-treated with epigallocatechin gallate] results in decreased expression of ZNF678 mRNA (PMID 22079256)
- [potassium chromate(VI) co-treated with epigallocatechin gallate] results in decreased expression of ZNF681 mRNA (PMID 22079256)
- [potassium chromate(VI) co-treated with epigallocatechin gallate] results in decreased expression of ZNF691 mRNA (PMID 22079256)
- [potassium chromate(VI) co-treated with epigallocatechin gallate] results in increased expression of ZNF77 mRNA (PMID 22079256)
- [potassium chromate(VI) co-treated with epigallocatechin gallate] results in increased expression of ZNF791 mRNA (PMID 22079256)
- [potassium chromate(VI) co-treated with epigallocatechin gallate] results in decreased expression of ZNF804A mRNA (PMID 22079256)
- [potassium chromate(VI) co-treated with epigallocatechin gallate] results in decreased expression of ZNF827 mRNA (PMID 22079256)
- [potassium chromate(VI) co-treated with epigallocatechin gallate] results in increased expression of ZNF830 mRNA (PMID 22079256)
- [potassium chromate(VI) co-treated with epigallocatechin gallate] results in decreased expression of ZNF85 mRNA (PMID 22079256)
- [potassium chromate(VI) co-treated with epigallocatechin gallate] results in decreased expression of ZRANB3 mRNA (PMID 22079256)
- [potassium chromate(VI) co-treated with epigallocatechin gallate] results in increased expression of ZRSR2P1 mRNA (PMID 22079256)
- [potassium chromate(VI) co-treated with epigallocatechin gallate] results in increased expression of ZSCAN9 mRNA (PMID 22079256)
- [potassium chromate(VI) co-treated with epigallocatechin gallate] results in decreased expression of ZYG11B mRNA (PMID 22079256)

Effects on cell and tissue processes:
- 2-(2-amino-3-methoxyphenyl)-4H-1-benzopyran-4-one inhibits the reaction [[epigallocatechin gallate co-treated with Celecoxib] results in increased apoptotic process], in Lung, Cell Line, Tumor (PMID 16463383)
- BMAL1 protein affects the reaction [[Gallic Acid co-treated with gallocatechol co-treated with epigallocatechin gallate co-treated with epicatechin gallate] inhibits the reaction [Hydrogen Peroxide results in increased apoptotic process]], in Neurons, Cell Line, Tumor (PMID 29061316)
- Catechin promotes the reaction [epigallocatechin gallate results in increased apoptotic process], in Lung, Cell Line, Tumor (PMID 10518005)
- Cisplatin promotes the reaction [epigallocatechin gallate results in increased apoptotic process], in A549 Cells (PMID 27270317)
- [Decitabine co-treated with epigallocatechin gallate] results in increased apoptotic process, in HL-60 Cells (PMID 18250043)
- [Decitabine co-treated with epigallocatechin gallate] results in increased apoptotic process, in K562 Cells (PMID 18250043)
- epigallocatechin gallate affects the reaction [Doxorubicin affects apoptotic process], in A549 Cells (PMID 35218280)
- [epigallocatechin gallate co-treated with Celecoxib] results in increased apoptotic process, in Lung, Cell Line, Tumor (PMID 16463383)
- [epigallocatechin gallate co-treated with Quercetin] promotes the reaction [Docetaxel results in increased apoptotic process], in Pancreas, Cell Line, Tumor (PMID 25655047)
- epigallocatechin gallate inhibits the reaction [Nitroprusside results in increased apoptotic process], in Dental Pulp, Cells (PMID 23665936)
- [[epigallocatechin gallate results in decreased activity of ENOX2 protein] which results in increased abundance of NAD] which results in increased apoptotic process, in HeLa Cells (PMID 20518072)
- epigallocatechin gallate results in increased apoptotic process, in Prostate, Cell Line, Tumor (PMID 18348186)
- epigallocatechin gallate results in increased apoptotic process, in Lung, Cell Line, Tumor (PMID 10518005)
- epigallocatechin gallate results in increased apoptotic process, in Colon, Cell Line, Tumor (PMID 23954321)
- epigallocatechin gallate results in increased apoptotic process, in A549 Cells (PMID 27270317)
- [Gallic Acid co-treated with gallocatechol co-treated with epigallocatechin gallate co-treated with epicatechin gallate] inhibits the reaction [Hydrogen Peroxide results in increased apoptotic process], in Neurons, Cell Line, Tumor (PMID 29061316)
- hexacyanoferrate III inhibits the reaction [[[epigallocatechin gallate results in decreased activity of ENOX2 protein] which results in increased abundance of NAD] which results in increased apoptotic process], in HeLa Cells (PMID 20518072)
- Ibuprofen promotes the reaction [epigallocatechin gallate results in increased apoptotic process], in Prostate, Cell Line, Tumor (PMID 18348186)
- Pyruvic Acid inhibits the reaction [[[epigallocatechin gallate results in decreased activity of ENOX2 protein] which results in increased abundance of NAD] which results in increased apoptotic process], in HeLa Cells (PMID 20518072)
- [Raloxifene Hydrochloride co-treated with epigallocatechin gallate] results in increased apoptotic process, in Mammary Glands, Human, Cell Line, Tumor (PMID 18371987)
- Sulindac promotes the reaction [epigallocatechin gallate results in increased apoptotic process], in Lung, Cell Line, Tumor (PMID 10518005)
- U 0126 inhibits the reaction [[epigallocatechin gallate co-treated with Celecoxib] results in increased apoptotic process], in Lung, Cell Line, Tumor (PMID 16463383)
- [Gallic Acid co-treated with gallocatechol co-treated with epigallocatechin gallate co-treated with epicatechin gallate] inhibits the reaction [Hydrogen Peroxide results in decreased ATP biosynthetic process], in Neurons, Cell Line, Tumor (PMID 29061316)
- [epigallocatechin gallate results in increased vesicle organization] which results in increased autolysosome, in Kidney, Cell Line, Tumor, Intracellular Space (PMID 39313106)
- [epigallocatechin gallate results in increased vesicle organization] which results in increased autophagosome, in Kidney, Cell Line, Tumor, Intracellular Space (PMID 39313106)
- [Gallic Acid co-treated with gallocatechol co-treated with epigallocatechin gallate co-treated with epicatechin gallate] inhibits the reaction [Hydrogen Peroxide affects calcium ion homeostasis], in Neurons, Cell Line, Tumor (PMID 29061316)
- 3-methyladenine inhibits the reaction [epigallocatechin gallate results in decreased cell chemotaxis], in Kidney, Cell Line, Tumor (PMID 39313106)
- epigallocatechin gallate results in decreased cell chemotaxis, in Kidney, Cell Line, Tumor (PMID 39313106)
- TFEB protein affects the reaction [epigallocatechin gallate results in decreased cell chemotaxis], in Kidney, Cell Line, Tumor (PMID 39313106)
- Acetylcysteine inhibits the reaction [arsenite promotes the reaction [epigallocatechin gallate results in increased cell death]], in Brain, Microvessels, Endothelial Cells, Cells, Cultured (PMID 26375285)
- Acetylcysteine inhibits the reaction [epigallocatechin gallate promotes the reaction [arsenite results in increased cell death]], in Human Umbilical Vein Endothelial Cells (PMID 26375285)
- Acetylcysteine inhibits the reaction [epigallocatechin gallate promotes the reaction [arsenite results in increased cell death]], in Brain, Microvessels, Endothelial Cells, Cells, Cultured (PMID 26375285)
- arsenite promotes the reaction [epigallocatechin gallate results in increased cell death], in Brain, Microvessels, Endothelial Cells, Cells, Cultured (PMID 26375285)
- CAT protein inhibits the reaction [arsenite promotes the reaction [epigallocatechin gallate results in increased cell death]], in Brain, Microvessels, Endothelial Cells, Cells, Cultured (PMID 26375285)
- CAT protein inhibits the reaction [epigallocatechin gallate promotes the reaction [arsenite results in increased cell death]], in Human Umbilical Vein Endothelial Cells (PMID 26375285)
- CAT protein inhibits the reaction [epigallocatechin gallate promotes the reaction [arsenite results in increased cell death]], in Brain, Microvessels, Endothelial Cells, Cells, Cultured (PMID 26375285)
- [epigallocatechin gallate co-treated with leptomycin B] results in increased cell death, in Lung, Cell Line, Tumor (PMID 25922640)
- epigallocatechin gallate inhibits the reaction [APP protein modified form results in increased cell death], in Cell Line, Tumor (PMID 19138859)
- epigallocatechin gallate inhibits the reaction [Paraquat results in increased cell death], in Lung, Cell Line, Tumor (PMID 27890776)
- epigallocatechin gallate promotes the reaction [arsenite results in increased cell death], in Human Umbilical Vein Endothelial Cells (PMID 26375285)
- epigallocatechin gallate promotes the reaction [arsenite results in increased cell death], in Brain, Microvessels, Endothelial Cells, Cells, Cultured (PMID 26375285)
- epigallocatechin gallate results in increased cell death, in Human Umbilical Vein Endothelial Cells (PMID 26375285)
- epigallocatechin gallate results in increased cell death, in Brain, Microvessels, Endothelial Cells, Cells, Cultured (PMID 26375285)
- epigallocatechin gallate results in increased cell death, in Bronchi, Epithelial Cells, Cell Line, Transformed (PMID 25649257)
- pyrazolanthrone inhibits the reaction [arsenite promotes the reaction [epigallocatechin gallate results in increased cell death]], in Brain, Microvessels, Endothelial Cells, Cells, Cultured (PMID 26375285)
- pyrazolanthrone inhibits the reaction [epigallocatechin gallate promotes the reaction [arsenite results in increased cell death]], in Human Umbilical Vein Endothelial Cells (PMID 26375285)
- pyrazolanthrone inhibits the reaction [epigallocatechin gallate promotes the reaction [arsenite results in increased cell death]], in Brain, Microvessels, Endothelial Cells, Cells, Cultured (PMID 26375285)
- Cisplatin promotes the reaction [epigallocatechin gallate results in decreased cell growth], in Lung, Cell Line, Tumor (PMID 27270317)
- Cisplatin promotes the reaction [epigallocatechin gallate results in decreased cell growth], in A549 Cells (PMID 27270317)
- epigallocatechin gallate promotes the reaction [Cisplatin results in decreased cell growth], in Lung, Cell Line, Tumor (PMID 27270317)
- epigallocatechin gallate promotes the reaction [Cisplatin results in decreased cell growth], in A549 Cells (PMID 27270317)
- epigallocatechin gallate results in decreased cell growth, in Lung, Cell Line, Tumor (PMID 27270317)
- epigallocatechin gallate results in decreased cell growth, in A549 Cells (PMID 27270317)
- [epigallocatechin gallate results in increased susceptibility to Cisplatin] which results in decreased cell growth, in A549 Cells (PMID 27270317)
- [Docetaxel co-treated with epigallocatechin gallate co-treated with Quercetin] results in decreased cell migration, in Pancreas, Cell Line, Tumor (PMID 25655047)
- Docetaxel promotes the reaction [[epigallocatechin gallate co-treated with Quercetin] results in decreased cell migration], in Pancreas, Cell Line, Tumor (PMID 25655047)
- [epigallocatechin gallate co-treated with Quercetin] promotes the reaction [Docetaxel results in decreased cell migration], in Pancreas, Cell Line, Tumor (PMID 25655047)
- [epigallocatechin gallate co-treated with Quercetin] results in decreased cell migration, in Pancreas, Cell Line, Tumor (PMID 25655047)
- Cisplatin promotes the reaction [epigallocatechin gallate results in decreased cell population proliferation], in A549 Cells (PMID 27270317)
- [epigallocatechin gallate co-treated with Quercetin] promotes the reaction [Docetaxel results in decreased cell population proliferation], in Pancreas, Cell Line, Tumor (PMID 25655047)
- epigallocatechin gallate promotes the reaction [Fluorouracil results in decreased cell population proliferation], in Colon, Cell Line, Tumor (PMID 23954321)
- epigallocatechin gallate results in decreased cell population proliferation, in Prostate, Cell Line, Tumor (PMID 18348186)
- epigallocatechin gallate results in decreased cell population proliferation, in Colon, Cell Line, Tumor (PMID 23954321)
- epigallocatechin gallate results in decreased cell population proliferation, in Breast, Cell Line, Tumor (PMID 25839702)
- epigallocatechin gallate results in decreased cell population proliferation, in HeLa Cells (PMID 26554336)
- epigallocatechin gallate results in decreased cell population proliferation, in A549 Cells (PMID 27270317)
- Fluorouracil promotes the reaction [epigallocatechin gallate results in decreased cell population proliferation], in Colon, Cell Line, Tumor (PMID 23954321)
- Ibuprofen promotes the reaction [epigallocatechin gallate results in decreased cell population proliferation], in Prostate, Cell Line, Tumor (PMID 18348186)
- dimethyl alpha-ketoglutarate inhibits the reaction [epigallocatechin gallate results in decreased cellular metabolic process], in Blood, Cell Line, Tumor (PMID 31857147)
- epigallocatechin gallate affects the reaction [Doxorubicin affects cellular metabolic process], in A549 Cells (PMID 35218280)
- epigallocatechin gallate inhibits the reaction [MELT protein results in decreased cellular metabolic process], in Neurons, Cell Line, Tumor (PMID 36535315)
- epigallocatechin gallate inhibits the reaction [[MELT protein results in decreased cellular metabolic process] which results in increased import of Calcium], in Neurons, Cell Line, Tumor (PMID 36535315)
- epigallocatechin gallate inhibits the reaction [Particulate Matter results in decreased cellular metabolic process], in Dermis, Fibroblasts, Cells, Cultured (PMID 31252129)
- epigallocatechin gallate inhibits the reaction [staphylococcal alpha-toxin results in decreased cellular metabolic process], in Neurons, Cell Line, Tumor (PMID 36535315)
- epigallocatechin gallate results in decreased cellular metabolic process, in Blood, Cell Line, Tumor (PMID 31857147)
- epigallocatechin gallate results in decreased cellular metabolic process, in Kidney, Cell Line, Tumor (PMID 39313106)
- [[epigallocatechin gallate results in increased protein homooligomerization] promotes the reaction [MELT protein binds to MELT protein]] inhibits the reaction [MELT protein results in decreased cellular metabolic process], in Neurons, Cell Line, Tumor (PMID 36535315)
- PDHA1 protein inhibits the reaction [epigallocatechin gallate results in decreased cellular metabolic process], in Blood, Cell Line, Tumor (PMID 31857147)
- epigallocatechin gallate inhibits the reaction [Particulate Matter results in decreased collagen biosynthetic process], in Dermis, Fibroblasts, Cells, Cultured (PMID 31252129)
- epigallocatechin gallate results in decreased DNA-methyltransferase activity, in Breast, Cell Line, Tumor (PMID 25839702)
- epigallocatechin gallate promotes the reaction [arsenite results in increased DNA modification], in HaCaT Cells (PMID 29572906)
- epigallocatechin gallate promotes the reaction [[arsenite results in increased DNA modification] which results in increased abundance of 8-Hydroxy-2'-Deoxyguanosine], in HaCaT Cells (PMID 29572906)
- epigallocatechin gallate inhibits the reaction [Particulate Matter results in increased endopeptidase activity], in Dermis, Fibroblasts, Cells, Cultured (PMID 31252129)
- epigallocatechin gallate inhibits the reaction [Indomethacin results in decreased establishment of skin barrier], in Caco-2 Cells (PMID 23668856)
- epigallocatechin gallate results in decreased glucose catabolic process to lactate, in MCF-7 Cells (PMID 23664836)
- [[arsenite co-treated with epigallocatechin gallate] results in increased negative regulation of transferase activity] which results in decreased glutathione transferase activity, in HaCaT Cells (PMID 29572906)
- epigallocatechin gallate affects glycoside transport, in Caco-2 Cells (PMID 33184029)
- [epigallocatechin gallate affects glycoside transport] which affects the transport of acteoside, in Caco-2 Cells (PMID 33184029)
- [epigallocatechin gallate co-treated with gallocatechol co-treated with epicatechin gallate co-treated with Catechin analog] inhibits the reaction [Tetradecanoylphorbol Acetate results in increased hypochlorous acid biosynthetic process], in Neutrophils, Cells, Cultured (PMID 26187476)
- epigallocatechin gallate inhibits the reaction [Tetradecanoylphorbol Acetate results in increased hypochlorous acid biosynthetic process], in Neutrophils, Cells, Cultured (PMID 26187476)
- epigallocatechin gallate affects import into cell, in Caco-2 Cells (PMID 32827518)
- [epigallocatechin gallate affects import into cell] which results in decreased import of Ticagrelor, in Caco-2 Cells (PMID 32827518)
- epigallocatechin gallate affects lipid catabolic process, in A549 Cells (PMID 35218280)
- [epigallocatechin gallate affects lipid catabolic process] which results in increased abundance of Thiobarbituric Acid Reactive Substances, in A549 Cells (PMID 35218280)
- epigallocatechin gallate promotes the reaction [arsenite results in increased lipid oxidation], in HaCaT Cells (PMID 29572906)
- epigallocatechin gallate promotes the reaction [[arsenite results in increased lipid oxidation] which results in increased abundance of Malondialdehyde], in HaCaT Cells (PMID 29572906)
- epigallocatechin gallate results in decreased metallopeptidase activity, in Dermis, Fibroblasts, Cells, Cultured (PMID 29470423)
- epigallocatechin gallate results in increased microtubule depolymerization, in HeLa Cells (PMID 26554336)
- epigallocatechin gallate affects negative regulation of cell migration, in Pancreas, Cell Line, Tumor (PMID 22348037)
- STAT3 protein affects the reaction [epigallocatechin gallate affects negative regulation of cell migration], in Pancreas, Cell Line, Tumor (PMID 22348037)
- epigallocatechin gallate inhibits the reaction [arsenite results in increased negative regulation of cell population proliferation], in HaCaT Cells (PMID 29572906)
